GLYR1: innate immunity interactions
Curated in InnateDB. Organism: Homo sapiens.

SUZ12 physically associates with GLYR1 (physical association). anti bait coimmunoprecipitation, epithelial cell, prostate gland, PMID 24457600